# Familial epilepsy temporal lobe (ETL)
KEGG disease H00809
Category: Nervous system disease

Autosomal dominant lateral temporal epilepsy (ADLTE) or autosomal dominant partial epilepsy with auditory features (ADPEAF) is an inherited epilepsy syndrome characterized by onset in adolescence or early adulthood of lateral temporal seizures with predominant auditory symptoms originating from the lateral temporal lobe cortex. Mutations in the leucine-rich glioma-inactivated 1 (LGI1) gene have been reported in up to 50% of ADTLE/ADPEAF pedigrees. In addition, de novo LGI1 mutations are found in about 2% of sporadic cases with idiopathic partial epilepsy with auditory features, who are clinically similar to the majority of patients with ADLTE/ADPEAF but have no family history.

Genes
- (ETL1) LGI1 (leucine rich glioma inactivated 1)
- (ETL5) CPA6 (carboxypeptidase A6)
- (ETL7) RELN (reelin)
- (ETL8) GAL (galanin and GMAP prepropeptide)

Pathways
- Integrin signaling (hsa04518)

Networks
- Hormone/cytokine signaling (nt06325)
- Integrin signaling (nt06548)

Subgroups
- Autosomal dominant temporal lobe epilepsy (ADTLE)
- Autosomal dominant partial epilepsy with auditory features (ADPEAF)

Classification
- Human diseases in ICD-11 classification > 08 Diseases of the nervous system > Epilepsy or seizures > 8A61  Genetic or presumed genetic syndromes primarily expressed as epilepsy
- Pathway-based classification of diseases > Cellular processes > nt06548  Integrin signaling
- Pathway-based classification of diseases > Endocrine system > nt06325  Hormone/cytokine signaling

Cross-references
- ICD-11: 8A61.3Y
- MeSH: C537297
- OMIM: 600512 614417 616436 616461

References
- Striano P et al. Familial temporal lobe epilepsy with psychic auras associated with a novel LGI1 mutation. Neurology 76:1173-6 (2011) doi:10.1212/WNL.0b013e318212ab2e
- Michelucci R et al. Lateral temporal lobe epilepsies: clinical and genetic features. Epilepsia 50 Suppl 5:52-4 (2009) doi:10.1111/j.1528-1167.2009.02122.x
- Nobile C et al. LGI1 mutations in autosomal dominant and sporadic lateral temporal epilepsy. Hum Mutat 30:530-6 (2009) doi:10.1002/humu.20925
- Salzmann A et al. Carboxypeptidase A6 gene (CPA6) mutations in a recessive familial form of febrile seizures and temporal lobe epilepsy and in sporadic temporal lobe epilepsy. Hum Mutat 33:124-35 (2012) doi:10.1002/humu.21613
- Dazzo E et al. Heterozygous reelin mutations cause autosomal-dominant lateral temporal epilepsy. Am J Hum Genet 96:992-1000 (2015) doi:10.1016/j.ajhg.2015.04.020
- Guipponi M et al. Galanin pathogenic mutations in temporal lobe epilepsy. Hum Mol Genet 24:3082-91 (2015) doi:10.1093/hmg/ddv060
